Compound: Pipecuronium
KEGG compound C07554

[Properties]
* Formula: C35H62N4O4
* Exact mass: 602.4771
* Mol weight: 602.89

[Cross-references]
* CAS: 68399-58-6
* PubChem: 9757
* ChEBI: 8230
* J-GLOBAL: J269.460C
